Relations of Homo sapiens LINC02090 in Comparative Toxicogenomics Database, through Pathway Commons

LINC02090 is affected by S-(1,2-dichlorovinyl)-L-cysteine [PMID 35811015]; lipopolysaccharide [PMID 35811015].